Enzyme: CSNK1G3
Organism: Homo sapiens
Modification: phosphorylation
Protein name: Casein kinase I isoform gamma-3

Substrates and sites (the sources may list a subunit or partner of the modifying enzyme):
1. APC: Ser1279 [KEA; PMID 11487578]; Ser1392 [KEA; PMID 11487578]
2. BID: Thr59 [KEA; PMID 11583622]; Ser64 [KEA; PMID 11583622]; Thr105 [KEA; PMID 11583622]; Ser110 [KEA; PMID 11583622]
3. CDK5: Ser159 [KEA; PMID 10500146]
4. CSNK1E: Ser323 [KEA; PMID 10542239]; Thr325 [KEA; PMID 10542239]; Thr334 [KEA; PMID 10542239]; Thr337 [KEA; PMID 10542239]; Ser368 [KEA; PMID 10542239]; Ser405 [KEA; PMID 10542239]; Thr407 [KEA; PMID 10542239]; Ser408 [KEA; PMID 10542239]
5. CTNNB1: Ser45 [KEA; PMID 11818547, 11955436, 12000790, 12114015]
6. LRP6: Thr1479 [SIGNOR; PMID 35487243]; Thr1493 [SIGNOR; PMID 35487243]
7. LYN: Ser13 [PhosphoSite, SIGNOR; PMID 33004926]
8. NFATC3: Thr204 [KEA; PMID 9630228]; Ser207 [KEA; PMID 9630228]; Thr210 [KEA; PMID 9630228]; Ser211 [KEA; PMID 9630228]; Ser215 [KEA; PMID 9630228]
9. PSEN2: Ser7 [KEA; PMID 8972483]; Ser9 [KEA; PMID 8972483]; Ser19 [KEA; PMID 8972483]
10. SLC18A2: Ser511 [KEA; PMID 9045708]; Ser513 [KEA; PMID 9045708]
11. TP53: Thr18 [KEA, NCI-PID; PMID 10606744, 10673501, 10747897, 10951572, 11551930, 11709713, 11883897, 10734067]
12. YWHAQ: Ser232 [KEA; PMID 16045749, 17081983, 9360956, 98030561]